Organism: Homo sapiens
Modification: phosphorylation

Substrates and sites (the sources may list a subunit or partner of the modifying enzyme):
IRAK1: Ser376 [HPRD, KEA, PhosphoSite, SIGNOR, phosphoELM; PMID 11960013]; Thr387 [HPRD, KEA, PhosphoSite, RLIMS-P, SIGNOR, phosphoELM; PMID 11960013, 14625308, 12538665, 25452754]
[this protein]: Thr6 [HPRD, KEA, PhosphoSite; PMID 18691976]; Ser8 [KEA, PhosphoSite; PMID 17141195]; Ser114 [KEA, PhosphoSite; PMID 17141195]; Ser150 [HPRD, KEA, PhosphoSite; PMID 17141195]; Ser151 [HPRD, KEA, PhosphoSite; PMID 17141195]; Ser152 [HPRD, KEA, PhosphoSite, phosphoELM; PMID 17141195]; Thr208 [KEA, PhosphoSite; PMID 17141195]; Thr209 [KEA, PhosphoSite; PMID 17141195]; Thr342 [KEA, PhosphoSite, RLIMS-P, SIGNOR; PMID 17141195, 24567333]; Thr345 [KEA, PhosphoSite, REACH, RLIMS-P, SIGNOR; PMID 17141195, 24567333, 25034608, 33238146]; Ser346 [KEA, PhosphoSite, REACH, SIGNOR; PMID 17141195, 24567333, 33238146]; Thr352 [PhosphoSite]
NCF1: Thr133 [PhosphoSite, SIGNOR; PMID 17217339]; Thr138 [PhosphoSite]; Thr153 [PhosphoSite]; Ser288 [PhosphoSite, SIGNOR; PMID 17217339]; Ser320 [PhosphoSite, SIGNOR, phosphoELM; PMID 17217339]; Ser345 [PhosphoSite, SIGNOR, phosphoELM; PMID 17217339]; Ser348 [PhosphoSite, phosphoELM]; Thr356 [PhosphoSite, SIGNOR; PMID 17217339]; Ser359 [PhosphoSite, phosphoELM]; Ser370 [PhosphoSite, phosphoELM]
PELI1: Ser70 [PhosphoSite]; Ser76 [PhosphoSite, SIGNOR; PMID 19264966]; Ser78 [PhosphoSite, SIGNOR; PMID 19264966]; Thr80 [PhosphoSite, SIGNOR; PMID 19264966]; Ser82 [PhosphoSite, SIGNOR; PMID 19264966]; Thr86 [PhosphoSite, SIGNOR; PMID 19264966]; Thr127 [PhosphoSite]; Thr288 [PhosphoSite, SIGNOR; PMID 19264966]; Ser293 [PhosphoSite, SIGNOR; PMID 19264966]

Enzyme: IRAK4
Protein name: Interleukin-1 receptor-associated kinase 4